OptFlux repository model iBP722: Sulfur metabolism
Organism: an organism that the file does not name
1 reaction and 3 genes.
The model file names no subsystems; reactions are grouped by the subsystem or pathway that their identifiers have in BiGG, VMH, KEGG or MetaCyc, so a group may be only a fragment of its pathway.

reaction | equation | compartment | EC | gene rule | PMID
hydrogen-sulfide:NADP+ oxidoreductase | 3 NADPH + Sulfite + 3 H+ → 3 H2O + 3 NADP+ + Hydrogen sulfide | cytosol | 1.8.1.2 | (Asuc_1686 or Asuc_1687) or Asuc_0402 | -